Ethacrynic Acid
Rattus norvegicus, Comparative Toxicogenomics Database, MeSH D004976

Ethacrynic Acid results in increased expression of mRNA:
- Gsta1, Gsta4 (PMID 9799558)

Ethacrynic Acid results in increased expression of protein:
- Gsta4 (PMID 9799558)

Interactions in context:
- Ethacrynic Acid inhibits the reaction [Tetrachlorodibenzodioxin results in increased activity of CYP1A1 protein] (PMID 18493746)
- [GSTA1 protein binds to GSTA2 protein] which affects the metabolism of Ethacrynic Acid (PMID 9877184)
- GSTA2 protein affects the metabolism of Ethacrynic Acid (PMID 9877184)
- GSTA4 protein affects the metabolism of Ethacrynic Acid (PMID 2619714)
- GSTP1 protein affects the metabolism of Ethacrynic Acid (PMID 2619714, 9877184)
- GSTT2 protein affects the metabolism of Ethacrynic Acid (PMID 2114406)
- Ethacrynic Acid promotes the reaction [Potassium Cyanide results in increased expression of NOS2 protein] (PMID 16933320)

Effects on cell and tissue processes:
- Ethacrynic Acid inhibits the reaction [Lithium inhibits the reaction [Hydrogen Peroxide results in increased apoptotic DNA fragmentation]], in Cerebral Cortex, Cells, Cultured (PMID 18082333)
- Calcium inhibits the reaction [Ethacrynic Acid results in increased cell death], in Hepatocytes, Cells, Cultured (PMID 8448811)
- Ethacrynic Acid inhibits the reaction [Cacodylic Acid results in increased cell death], in Cell Line, Liver, Epithelial Cells (PMID 12018983)
- Ethacrynic Acid inhibits the reaction [Lithium inhibits the reaction [Hydrogen Peroxide results in increased cell death]], in Cerebral Cortex, Cells, Cultured (PMID 18082333)
- Ethacrynic Acid promotes the reaction [Potassium Cyanide results in increased cell death], in Mesencephalon, Cells, Cultured (PMID 16933320)
- Ethacrynic Acid results in increased cell death, in Hepatocytes, Cells, Cultured (PMID 8448811)
- [Vitamin E results in increased activity of Calcium] affects the reaction [Calcium inhibits the reaction [Ethacrynic Acid results in increased cell death]], in Hepatocytes, Cells, Cultured (PMID 8448811)
- Calcium inhibits the reaction [Ethacrynic Acid results in increased membrane lipid catabolic process], in Hepatocytes, Cells, Cultured (PMID 8448811)
- Ethacrynic Acid promotes the reaction [Potassium Cyanide results in increased membrane lipid catabolic process], in Mesencephalon, Cells, Cultured (PMID 16933320)
- Ethacrynic Acid results in increased membrane lipid catabolic process, in Hepatocytes, Cells, Cultured (PMID 8448811)
- [Vitamin E results in increased activity of Calcium] affects the reaction [Calcium inhibits the reaction [Ethacrynic Acid results in increased membrane lipid catabolic process]], in Hepatocytes, Cells, Cultured (PMID 8448811)
- Ethacrynic Acid promotes the reaction [Potassium Cyanide results in increased response to oxidative stress], in Mesencephalon, Cells, Cultured (PMID 16933320)
- Ethacrynic Acid results in increased response to oxidative stress, in Hepatocytes, Cells, Cultured (PMID 8448811)
